bis(4-nitrophenyl)phosphate
Rattus norvegicus, Comparative Toxicogenomics Database, MeSH C002887

Interactions in context:
- bis(4-nitrophenyl)phosphate inhibits the reaction [ALB protein results in increased hydrolysis of Carbaryl] (PMID 27665777)
- bis(4-nitrophenyl)phosphate inhibits the reaction [ALB protein results in increased hydrolysis of Methiocarb] (PMID 27665777)
- bis(4-nitrophenyl)phosphate inhibits the reaction [N-acetyl-S-pentachloro-1,3-butadienylcysteine results in decreased activity of GSR protein] (PMID 2360207)

Effects on cell and tissue processes:
- Proadifen inhibits the reaction [bis(4-nitrophenyl)phosphate promotes the reaction [isoprothiolane metabolite results in increased cell death]], in Hepatocytes, Cells, Cultured (PMID 9285037)
- bis(4-nitrophenyl)phosphate results in decreased chlorinated hydrocarbon catabolic process, in Microsomes, Liver (PMID 28647665)
- [bis(4-nitrophenyl)phosphate results in decreased chlorinated hydrocarbon catabolic process] which results in decreased hydrolysis of Fluorescent Dyes, in Microsomes, Liver (PMID 28647665)
- bis(4-nitrophenyl)phosphate promotes the reaction [isoprothiolane metabolite results in increased membrane lipid catabolic process], in Hepatocytes, Cells, Cultured (PMID 9285037)
- bis(4-nitrophenyl)phosphate promotes the reaction [isoprothiolane metabolite results in increased membrane lipid catabolic process], in Microsomes (PMID 9285037)
- Proadifen inhibits the reaction [bis(4-nitrophenyl)phosphate promotes the reaction [isoprothiolane metabolite results in increased membrane lipid catabolic process]], in Hepatocytes, Cells, Cultured (PMID 9285037)
